Organism: Schizosaccharomyces pombe
Source: Gene Ontology annotations (PomBase)

Repressed targets (2):
- dak1 (SPAC22A12.11), dihydroxyacetone kinase Dak1: target of negative regulation of transcription by RNA polymerase II, mutant phenotype, during or as part of cellular response to glucose stimulus, PMID 20396879
- gld1 (SPAC13F5.03c), glycerol dehydrogenase Gld1: target of negative regulation of transcription by RNA polymerase II, mutant phenotype, PMID 20396879

Regulon: tup12 regulon
Regulator gene: SPAC630.14c, transcriptional corepressor Tup12
